NPFF: pathway-derived functional interactions
Reactome functional interaction network. Organism: Homo sapiens.

- NPFF is acted on by [catalysis, shared input] CYSLTR1, CYSLTR2.
- NPFF is functionally linked, without direction, to [same complex, shared input] GNA11, GNA14, GNA15, GNAQ, GNB1, GNG2, NPFFR1, NPFFR2.